leucine degradation

Organism: Saccharomyces cerevisiae S288C
Source: YeastCyc 27.5

Identifier: PWY3O-4112
Synonyms: Ehrlich pathway
Pathway class: L-leucine Degradation
Evidence: computational, experimental
References: PMID 12499363, 9341119, 9748245, 15933030, 10989420, 8798704, 10989445, 8702755, 9546164

Summary:
While Saccharomyces cerevisiae can use most amino acids as their sole nitrogen source, they can only use a few amino acids as a carbon source to support growth. This is in contrast to most eukaryotes and some fungi, which can metabolize amino acids completely, utilizing them as sole sources of carbon and nitrogen. S. cerevisiae degrade the branched-chain amino acids (leucine, iso-leucine, and valine) and the aromatic amino acids (tryptophan, phenylalanine, and tyrosine) via the Ehrlich pathway [PMID 10989420]. This pathway is comprised of the following steps: 1) deamination of the amino acid to the corresponding alpha-keto acid; 2) decarboxylation of the resulting alpha-keto acid to the respective aldehyde; and, 3) reduction of the aldehyde to form the corresponding long chain or complex alcohol, known as a fusel alcohol or fusel oil [PMID 10989420]. Fusel alcohols are important flavor and aroma compounds in yeast-fermented food products and beverages (as reported in [PMID 9546164].

Each of the three steps in branched-chain amino acid degradation can be catalyzed by more than one isozyme; which enzyme is used appears to depend on the amino acid, the carbon source and the stage of growth of the culture [PMID 12499363]. In leucine degradation, Thi3p is believed to be the major decarboxylase [PMID 12499363].

Reaction steps:
1. L-leucine + 2-oxoglutarate <=> L-glutamate + 4-methyl-2-oxopentanoate (EC 2.6.1.6, 2.6.1.42; BRANCHED-CHAINAMINOTRANSFERLEU-RXN)
   enzyme: branched-chain amino acid transaminase, encoded by BAT2 (YJR148W); evidence: PMID 8798704, 10989445, 8702755
   enzyme: L-leucine:2-oxoglutarate aminotransferase, encoded by BAT1 (YHR208W); evidence: experimental, PMID 8798704, 8702755
2. H+ + 4-methyl-2-oxopentanoate => 3-methylbutanal + CO2 (EC 4.1.1.72; RXN-7692)
   enzyme: keto-isocaproate decarboxylase, encoded by THI3 (YDL080C); cofactors: Mg2+, thiamine diphosphate; evidence: experimental, PMID 9341119
3. H+ + 3-methylbutanal + NADH <=> 3-methylbutanol + NAD+ (EC 1.1.1.1; RXN-7693)
   enzyme: 3-methylbutanol dehydrogenase, encoded by ADH5 (YBR145W); evidence: experimental, PMID 12499363. Note: Dickinson et al have shown that any one of the ethanol dehydrogenases (Adh1, Adh2, Adh3, Adh4, Adh5), as well as the formaldehyde dehydrogenase Sfa1, can catalyze the final step of amino acid catabolism (conversion of an aldehyde to a long chain or complex alcohol) in the yeast Saccharomyces cerevisiae [PMID 12499363].
   enzyme: 3-methylbutanol dehydrogenase, encoded by ADH4 (YGL256W), ADH2 (YMR303C), ADH1 (YOL086C); evidence: experimental, PMID 12499363
   enzyme: 3-methlbutanol dehydrogenase, encoded by ADH3 (YMR083W); evidence: experimental, PMID 12499363
   enzyme: 3-methylbutanol:NAD+ oxidoreductase, encoded by SFA1 (YDL168W); evidence: experimental, PMID 12499363. Note: Dickinson et al have shown that any one of the ethanol dehydrogenases (Adh1, Adh2, Adh3, Adh4, Adh5), as well as the formaldehyde dehydrogenase Sfa1, can catalyze the final step of amino acid catabolism (conversion of an aldehyde to a long chain or complex alcohol) in the yeast Saccharomyces cerevisiae [PMID 12499363].

Genes (10): BAT2, BAT1, THI3, ADH5, ADH4, ADH3, ADH2, ADH1, SFA1, GRE2
